Ortholog: glutamate synthase (ferredoxin)
KEGG ortholog K00284
Symbol: GLU, gltS
EC: 1.4.7.1

Reactions catalysed
2 L-Glutamate + 2 Oxidized ferredoxin <=> L-Glutamine + 2-Oxoglutarate + 2 Reduced ferredoxin + 2 H+ (R00021)
L-Glutamate + 2 Oxidized ferredoxin + H2O <=> Ammonia + 2-Oxoglutarate + 2 Reduced ferredoxin + 2 H+ (R10086)

Pathways
Glyoxylate and dicarboxylate metabolism (map00630)
Nitrogen metabolism (map00910)
Microbial metabolism in diverse environments (map01120)

Functional classification
KEGG Orthology (KO) > Brite Hierarchies > Protein families: metabolism > Peptidases and inhibitors
Enzymes > 1. Oxidoreductases > 1.4  Acting on the CH-NH2 group of donors > 1.4.7  With an iron-sulfur protein as acceptor > 1.4.7.1  glutamate synthase (ferredoxin)
Peptidases and inhibitors > Cysteine peptidases > Family C44

Genes in model organisms
Arabidopsis thaliana (thale cress): GLU2, GLU1
Oryza sativa japonica (Japanese rice): Fd-GOGAT
Synechocystis sp. PCC 6803: gltB

Cross-references
COG: COG0067
GO: 0016041

References
Coschigano KT et al. Arabidopsis gls mutants and distinct Fd-GOGAT genes. Implications for photorespiration and primary nitrogen assimilation. Plant Cell 10:741-52 (1998) PMID:9596633
